Organism: Escherichia coli O81 (strain ED1a)

Sub-pathway: glycerone phosphate from L-rhamnose
Step 1 of 3: L-rhamnose isomerase, gene rhaA (ECED1_4604), UniProt B7MQZ3, EC 5.3.1.14
  L-rhamnopyranose = L-rhamnulose [RHEA:23160]
  Cofactors: Mn(2+)
  Location: Cytoplasm
  Function: Catalyzes the interconversion of L-rhamnose and L-rhamnulose.
  Evidence for the pathway: by sequence model
Step 2 of 3: Rhamnulokinase, gene rhaB (ECED1_4605), UniProt B7MQZ4, EC 2.7.1.5
  L-rhamnulose + ATP = L-rhamnulose 1-phosphate + ADP + H(+) [RHEA:20117]
  Cofactors: Mg(2+)
  Evidence for the pathway: by sequence model
Step 3 of 3: Rhamnulose-1-phosphate aldolase, gene rhaD (ECED1_4603), UniProt B7N2P3, EC 4.1.2.19
  L-rhamnulose 1-phosphate = (S)-lactaldehyde + dihydroxyacetone phosphate [RHEA:19689]
  Cofactors: Zn(2+)
  Location: Cytoplasm
  Function: Catalyzes the reversible cleavage of L-rhamnulose-1-phosphate to dihydroxyacetone phosphate (DHAP) and L-lactaldehyde.
  Evidence for the pathway: by sequence model

Pathway: L-rhamnose degradation (carbohydrate degradation) in Escherichia coli O81 (strain ED1a).
